Pathway: lipoteichoic acid biosynthesis
Organism: Streptococcus agalactiae serotype Ia (strain ATCC 27591 / A909 / CDC SS700)

Class: Cell wall biogenesis

Member: D-alanine--D-alanyl carrier protein ligase, gene dltA (SAK_1812), UniProt Q3JZ94, EC 6.2.1.54
  holo-[D-alanyl-carrier protein] + D-alanine + ATP = D-alanyl-[D-alanyl-carrier protein] + AMP + diphosphate [RHEA:55132]
  Location: Cytoplasm
  Evidence for the pathway: by sequence model
Member: D-alanyl carrier protein, gene dltC (SAK_1810), UniProt Q3JZ96
  Location: Cytoplasm
  Function: Carrier protein involved in the D-alanylation of lipoteichoic acid (LTA). The loading of thioester-linked D-alanine onto DltC is catalyzed by D-alanine--D-alanyl carrier protein ligase DltA. The DltC-carried D-alanyl group is further transferred to cell membrane phosphatidylglycerol (PG) by forming an ester bond, probably catalyzed by DltD. D-alanylation of LTA plays an important role in modulating the properties of the cell wall in Gram-positive bacteria, influencing the net charge of the cell wall.
  Evidence for the pathway: by sequence model
